# Il11ra2+Il6st
Organism: Mus musculus

Ligands in cell-cell communication lists:
Il11 (Interleukin-11): listed by CellChatDB v2; IL6 signalling; secreted signaling; KEGG: mmu04060